MNXR198063: reaction in the MetaNetX namespace

Reaction: diphosphate + 3 H(+) + (-)-alpha-cuprenene = farnesyl diphosphate
Mass and charge balanced.
Compounds:
- diphosphate (MNXM11; chebi:33019), HO7P2, charge -3, SMILES [H]OP(=O)([O-])OP(=O)([O-])[O-]
- H(+) (MNXM1; mnx:PROTON), H, charge 1, SMILES [H+]
- (-)-alpha-cuprenene (MNXM737136; chebi:63701), C15H24, charge 0, SMILES CC1=CC=C([C@@]2(C)CCCC2(C)C)CC1
- farnesyl diphosphate (MNXM1363834; chebi:50277), C15H28O7P2, charge 0, SMILES CC(C)=CCCC(C)=CCCC(C)=CCOP(=O)(O)OP(=O)(O)O
EC numbers: 4.2.3

The same reaction in each source database:
- SABIO-RK 15976: trans,trans-Farnesyl diphosphate = Diphosphate + (-)-alpha-Cuprenene
